Regulated entity: AMHR2
Type: protein
Organism: Homo sapiens
Identifier: Q16671
Protein name: Anti-Muellerian hormone type-2 receptor

Curated causal relations that act on it:
1. AMH (Anti-Muellerian hormone) up-regulates AMHR2 by binding.
  Evidence (PMID 8119126; Homo sapiens): The results point to anti-m?llerian Hormone (amh) being the most likely candidate ligand for c14.